Ortholog: polypyrimidine tract-binding protein 2
KEGG ortholog K14948
Symbol: PTBP2, NPTB

[Functional classification]
- KEGG Orthology (KO) > Brite Hierarchies > Protein families: genetic information processing > Spliceosome
- Spliceosome > Other splicing related proteins > Spliceosome associated proteins (SAPs) > Other SAPs

[Genes in model organisms]
- Homo sapiens (human): PTBP2
- Mus musculus (house mouse): Ptbp2
- Arabidopsis thaliana (thale cress): PTB3, PTB1, PTB2
- Rattus norvegicus (rat): Ptbp2
- Danio rerio (zebrafish): ptbp2a, ptbp2b
- Oryza sativa japonica (Japanese rice): 4325048, 4326619, 4332960, 4338905, 4345664

[References]
- Markovtsov V et al. Cooperative assembly of an hnRNP complex induced by a tissue-specific homolog of polypyrimidine tract binding protein. Mol Cell Biol 20:7463-79 (2000) doi:10.1128/MCB.20.20.7463-7479.2000
